Reaction: 4-Glutathionyl cyclophosphamide + H2O = H(+) + Aldophosphamide + glutathione
Mass and charge balanced.
Compounds:
- 4-Glutathionyl cyclophosphamide (MNXM10187; chebi:1831), C17H30Cl2N5O8PS, charge 0, SMILES NC(CCC(=O)NC(CSC1CCOP(=O)(N(CCCl)CCCl)N1)C(=O)NCC(=O)O)C(=O)O
- H2O (WATER; mnx:WATER), H2O, charge 0, SMILES [H]O[H]
- H(+) (MNXM1; mnx:PROTON), H, charge 1, SMILES [H+]
- Aldophosphamide (MNXM2968; chebi:2560), C7H15Cl2N2O3P, charge 0, SMILES NP(=O)(OCCC=O)N(CCCl)CCCl
- glutathione (MNXM490899; chebi:57925), C10H16N3O6S, charge -1, SMILES [NH3+][C@@H](CCC(=O)N[C@@H](CS)C(=O)NCC(=O)[O-])C(=O)[O-]

The same reaction in each source database:
- KEGG: Aldophosphamide + Glutathione <=> 4-Glutathionyl cyclophosphamide + H2O
- ModelSEED: GSH + Aldophosphamide = H2O + 4-Glutathionyl cyclophosphamide

Names: 4-glutathionyl cyclophosphamide hydrolase; R08280; aldophosphamide:glutathione R-transferase; glutathione transferase
EC numbers: 2.5.1.18 (glutathione transferase)
Source identifiers: KEGG R08280, ModelSEED rxn11808
MetaNetX MNXR111835
